enabled by MGS1 Scer
Organism: Saccharomyces cerevisiae S288C
Type: Gene Ontology causal activity model
Gene products: MGS1

Activities:
1. G-quadruplex DNA binding, enabled by MGS1 [PMID 32748509]
   part of: chromosome organization [PMID 32748509]